Reaction: H(+) (MNXM1) + L-methionine (R)-S-oxide (MNXM2245) + Thioredoxin (MNXM741334) = trdox (MNXM729079) + L-methionine (MNXM738804) + H2O (WATER)
Mass and charge balanced.
Compounds:
- H(+) (MNXM1; mnx:PROTON), H, charge 1, SMILES [H+]
- L-methionine (R)-S-oxide (MNXM2245; chebi:58773), C5H11NO3S, charge 0, SMILES C[S@@](=O)CC[C@H]([NH3+])C(=O)[O-]
- Thioredoxin (MNXM741334; keggC:C00342), C10H14N4O4S2*4, charge 0, SMILES [*]N[C@@H](CS)C(=O)N[C@@H]([*])C(=O)N[C@@H]([*])C(=O)N[C@@H](CS)C([*])=O
- trdox (MNXM729079; seedM:cpd11420), C10H13N4O4S2*4, charge 1, SMILES [*][NH2+][C@H]1CSSC[C@@H](C([*])=O)NC(=O)[C@H]([*])NC(=O)[C@H]([*])NC1=O
- L-methionine (MNXM738804; chebi:57844), C5H11NO2S, charge 0, SMILES CSCC[C@H]([NH3+])C(=O)[O-]
- H2O (WATER; mnx:WATER), H2O, charge 0, SMILES [H]O[H]

The same reaction in each source database:
- ModelSEED: H2O + L-Methionine + trdox = trdrd + L-Methionine (R)-S-oxide
- ModelSEED: trdrd + L-methionine-R-sulfoxide = H2O + L-Methionine + trdox

Names: L-methionine:thioredoxin-disulfide S-oxidoreductase [L-methionine (R)-S-oxide-forming]; (R)-S-oxide-forming]; L-methionine-R-sulfoxide reductase; L-methionine:thioredoxin-disulfide S-oxidoreductase [L-methionine; R07608; METSOXR2; L-methionine (R)-S-oxide reductase
EC numbers: 1.8.4.14 (L-methionine (R)-S-oxide reductase)
Source identifiers: ModelSEED rxn07439, ModelSEED rxn08919
MetaNetX MNXR151718
